(R)-4-Phosphopantoate (cpd20171) in ModelSEED biochemistry

formula C6H10O7P, charge -3, mass 228.0; SMILES CC(C)(COP(=O)([O-])[O-])[C@@H](O)C(=O)[O-]; InChIKey SVZWVVFMSSSVKX-BYPYZUCNSA-K

Synonyms: (2R)-2-hydroxy-3,3-dimethyl-4-(phosphonatooxy)butanoate; 4-phosphopantoate

KEGG C18911; MetaCyc CPD-12760; ChEBI 61294

Formed in:
- ATP + Pantoate <=> ADP + H+ + (R)-4-Phosphopantoate (rxn16217, EC 2.7.1.169)
Consumed in:
- ATP + beta-Alanine + (R)-4-Phosphopantoate <=> PPi + AMP + H+ + 4-phosphopantothenate (rxn16218, EC 6.3.2.36)